Reaction: dIMP + NH4(+) = H(+) + dAMP + H2O
Mass and charge balanced.

The same reaction in each source database:
- SABIO-RK: H2O + dAMP = NH3 + dIMP

Names: AMP deaminase
EC numbers: 3.5.4.6 (AMP deaminase)
Source identifiers: SABIO-RK 12050
MetaNetX MNXR131036
